Relations of Homo sapiens CNKSR1 in Comparative Toxicogenomics Database, through Pathway Commons

CNKSR1 is affected by 17beta-estradiol [PMID 31614463]; N(alpha)-methyl-L-tryptophan [PMID 31054353]; aristolochic acid A [PMID 33212167]; benzo[a]pyrene [PMID 27901495]; caffeine [PMID 35688186]; calcitriol [PMID 26485663]; cisplatin [PMID 27392435]; crocidolite asbestos [PMID 17331233]; cyclosporin A [PMID 20106945]; dicrotophos [PMID 28302478]; testosterone [PMID 33359661]; urethane [PMID 28818685]; valproic acid [PMID 25979313].